anthranilate 1,2-dioxygenase reductase component
KEGG ortholog K11311
Symbol: antC
EC: 1.18.1.-

Reactions catalysed:
- Anthranilate + Oxygen + NADH + H+ <=> Catechol + Ammonia + CO2 + NAD+ (R00823)
- Anthranilate + Oxygen + NADPH + H+ <=> Catechol + Ammonia + CO2 + NADP+ (R00825)

Pathways:
- Aminobenzoate degradation (map00627)
- Metabolic pathways (map01100)
- Microbial metabolism in diverse environments (map01120)

Modules:
- Anthranilate degradation, anthranilate => catechol (M00637)

Functional classification:
- Dioxygenases [br01602.html] > Dioxygenases in aromatic ring cleavage

Genes in model organisms:
- Pseudomonas aeruginosa PAO1: antC

Cross-references:
- COG: COG0543

References:
- Eby DM et al. Characterization and evolution of anthranilate 1,2-dioxygenase from Acinetobacter sp. strain ADP1. J Bacteriol 183:109-18 (2001) doi:10.1128/JB.183-1.109-118.2001
